thieno(2,3-c)isoquinolin-5-one
Rattus norvegicus, Comparative Toxicogenomics Database, MeSH C475227

Interactions in context:
- thieno(2,3-c)isoquinolin-5-one inhibits the reaction [N-Methylaspartate results in increased expression of MAPK1 protein modified form] (PMID 22639866)
- thieno(2,3-c)isoquinolin-5-one inhibits the reaction [N-Methylaspartate results in increased expression of MAPK3 protein modified form] (PMID 22639866)

Effects on cell and tissue processes:
- thieno(2,3-c)isoquinolin-5-one inhibits the reaction [N-Methylaspartate results in increased activation of protein kinase B activity], in Hippocampus (PMID 22639866)
- thieno(2,3-c)isoquinolin-5-one inhibits the reaction [3,5-dihydroxyphenylglycine inhibits the reaction [[Oxygen deficiency co-treated with Glucose deficiency] results in increased positive regulation of neuron death]], in CA1 Region, Hippocampal (PMID 22639866)
- thieno(2,3-c)isoquinolin-5-one inhibits the reaction [N-Methylaspartate inhibits the reaction [[Oxygen deficiency co-treated with Glucose deficiency] results in increased positive regulation of neuron death]], in CA1 Region, Hippocampal (PMID 22639866)
- thieno(2,3-c)isoquinolin-5-one inhibits the reaction [[Oxygen deficiency co-treated with Glucose deficiency] inhibits the reaction [[Oxygen deficiency co-treated with Glucose deficiency] results in increased positive regulation of neuron death]], in CA1 Region, Hippocampal (PMID 22639866)
- thieno(2,3-c)isoquinolin-5-one inhibits the reaction [3,5-dihydroxyphenylglycine results in increased protein poly-ADP-ribosylation], in Hippocampus (PMID 22639866)
- thieno(2,3-c)isoquinolin-5-one inhibits the reaction [Methylnitronitrosoguanidine results in increased protein poly-ADP-ribosylation], in Hippocampus (PMID 22639866)
- thieno(2,3-c)isoquinolin-5-one inhibits the reaction [N-Methylaspartate results in increased protein poly-ADP-ribosylation], in Hippocampus (PMID 22639866)
